Organism: Mus musculus
Source: CORUM 5.0

Subunits:
Cdh2
Cttn
Fgfr4
Frs2
Gap43
Ncam1
Plcg1
Src

Complex: Ncam-Fgfr4 signaling complex